Slc4a1ap (MGI:MGI:1196608)
Organism: Mus musculus
Type: Gene Ontology causal activity model

Annotated activities:
- Slc4a1ap has no recorded biological process [GO_REF:0000015]
- Slc4a1ap has protein binding; input Slc4a1 [PMID 9422766]